PX-102
Rattus norvegicus, Comparative Toxicogenomics Database, MeSH C000628793

PX-102 results in decreased expression of mRNA:
- Alb, Cyp1a2, Cyp3a2, Cyp3a23-3a1, Cyp7a1, Hnf4a (PMID 35267068)

PX-102 results in increased expression of mRNA:
- Nr0b2 (PMID 35267068)

Effects on cell and tissue processes:
- 3-(2-(2-tert-butylphenylaminooxalyl)aminopropionylamino)-4-oxo-5-(2,3,5,6-tetrafluorophenoxy)pentanoic acid inhibits the reaction [PX-102 results in increased apoptotic process], in Hepatocytes, Cells, Cultured (PMID 35267068)
- PX-102 results in increased apoptotic process, in Hepatocytes, Cells, Cultured (PMID 35267068)
- PX-102 affects ATP metabolic process, in Hepatocytes, Cells, Cultured (PMID 35267068)
- [PX-102 affects ATP metabolic process] which results in decreased abundance of Adenosine Triphosphate, in Hepatocytes, Cells, Cultured (PMID 35267068)
- PX-102 results in decreased cellular metabolic process, in Hepatocytes, Cells, Cultured (PMID 35267068)
- pyridoxal isonicotinoyl hydrazone inhibits the reaction [PX-102 results in decreased cellular metabolic process], in Hepatocytes, Cells, Cultured (PMID 35267068)
- PX-102 results in increased cysteine-type endopeptidase activity, in Hepatocytes, Cells, Cultured (PMID 35267068)
- PX-102 results in increased mitochondrial depolarization, in Hepatocytes, Cells, Cultured, Mitochondria (PMID 35267068)
- PX-102 affects reactive oxygen species metabolic process, in Hepatocytes, Cells, Cultured (PMID 35267068)
- [PX-102 affects reactive oxygen species metabolic process] which results in increased abundance of Reactive Oxygen Species, in Hepatocytes, Cells, Cultured (PMID 35267068)
